Organism: Homo sapiens

Regulation collected from pathway and interaction resources:
Binding partners, no direction known: RAB1B [BioGRID, HPRD; PMID 9437002]; RAB3A [BioGRID, HINT, HPRD; PMID 12535645, 33961781, 8294464]; RAB7A [BioGRID, HINT, HPRD, Lit-BM-17; PMID 12576024, 9563513, 35271311]

Intercellular roles and location: intracellular

Target: CHM
Identifier: P24386
Protein name: Rab proteins geranylgeranyltransferase component A 1